Automatic matches of the figure's words to Homo sapiens gene names (unchecked): GSDMD, SESN2, MTOR, NLRP3

Caption: The crosstalk between the signaling pathway of pyroptosis, apoptosis, and autophagy. DAMPs and PAMPs can activate the corresponding receptor, recruiting cytosolic MyD88, and starting the NK-κB pathway. In the process of post-transcription of NLRP3, pro-caspase-1 and pro-IL-1β/18, the apoptotic caspase-8 can promote the activation of GSDMD and induce the proteolysis of NLRP3 and contribute to the transcription of NLRP3, pro-caspase-1 and pro-IL-1β/18. SESN2 can induce mitophagy which releases the mtROS which acts as a PAMP. Adrenomedullin promotes autophagy via ROS/AMPL/mTOR pathway, abating pyroptosis of the cell
Paper: Regulation of alveolar macrophage death in pulmonary fibrosis: a review. Ganghao Yang, et al. Apoptosis. 2023 Sep 14;28(11-12):NA. PMC10618387, F5
Pathway figure: Crosstalk between the signaling pathway of pyroptosis, apoptosis, and autophagy
